Ca(2+)(in) + 2 H(+)(out) = Ca(2+)(out) + 2 H(+)(in)
Rhea reaction RHEA:72199

Left side:
- Ca(2+) [calcium(2+)] (inside): CHEBI:29108; formula Ca, charge 2; SMILES [Ca+2]
- 2 x H(+) [hydron] (outside): CHEBI:15378; formula H, charge 1; SMILES [H+]
Right side:
- Ca(2+) [calcium(2+)] (outside): CHEBI:29108; formula Ca, charge 2; SMILES [Ca+2]
- 2 x H(+) [hydron] (inside): CHEBI:15378; formula H, charge 1; SMILES [H+]
Reaction SMILES (left to right): [Ca+2].[H+].[H+]>>[Ca+2].[H+].[H+]
Status: approved, transport across a membrane, chemically balanced.
Cross-references: Reactome R-HSA-8949687.3
Specific form of: Ca(2+)(in) + n H(+)(out) = Ca(2+)(out) + n H(+)(in) (RHEA:76631)

Enzymes curated in Swiss-Prot (9 proteins, 7 organisms):
- Homo sapiens (Human): LETM1, Mitochondrial proton/calcium exchanger protein (O95202; experimental; PMID:19797662, PMID:24344246, PMID:29123128); GHITM, Growth hormone-inducible transmembrane protein (Q9H3K2; experimental; PMID:35912435, PMID:36321428)
- Mus musculus (Mouse): Ghitm, Growth hormone-inducible transmembrane protein (Q91VC9; by similarity); Letm1, Mitochondrial proton/calcium exchanger protein (Q9Z2I0; experimental; PMID:23716663, PMID:27669901)
- Bos taurus (Bovine): LETM1, Mitochondrial proton/calcium exchanger protein (Q0VCA3; by similarity)
- Danio rerio (Zebrafish) (Brachydanio rerio): letm1, Mitochondrial proton/calcium exchanger protein (Q1LY46; by similarity)
- Gallus gallus (Chicken): LETM1, Mitochondrial proton/calcium exchanger protein (Q5ZK33; by similarity)
- Rattus norvegicus (Rat): Letm1, Mitochondrial proton/calcium exchanger protein (Q5XIN6; by similarity)
- Xenopus tropicalis (Western clawed frog) (Silurana tropicalis): letm1, Mitochondrial proton/calcium exchanger protein (Q0VA06; by similarity)

Literature: PMID:19797662, PMID:23716663, PMID:24344246
